Curated chemical-gene interactions, Comparative Toxicogenomics Database
Organism: Homo sapiens

The compound binds to protein:
- THRB (PMID 28973306)

Compound: metolcarb (MeSH C532346)
